Cyclin D2:Cdk6  (Cyclin D2:Cdk6 complex [cytosol])
Signalling relations curated in SPIKE. Organism: Homo sapiens.

Complex with members: CCND2, CDK6